Curated lipid reactions of one Caenorhabditis elegans enzyme (SwissLipids):

1. 1,2-di-(9Z-octadecenoyl)-sn-glycero-3-phosphocholine + H2O => H+ + (9Z)-octadecenoate + (9Z)-octadecenoyl-glycero-3-phosphocholine (RHEA:38700)
2. 1-hexadecanoyl-2-(9Z-octadecenoyl)-sn-glycero-3-phospho-L-serine + H2O => 2-(9Z-octadecenoyl)-sn-glycero-3-phospho-L-serine + hexadecanoate + H+ (RHEA:43969)
3. 1,2-dihexadecanoyl-sn-glycero-3-phospho-1D-myo-inositol + H2O => hexadecanoate + H+ + Lysophosphatidylinositol (16:0) (RHEA:43973)
4. 1,2-dihexadecanoyl-sn-glycero-3-phospho-(1D-myo-inositol) + H2O => 2-hexadecanoyl-sn-glycero-3-phospho-(1D-myo-inositol) + H+ + hexadecanoate (RHEA:66709)
5. 1 1,2-di-(9Z-octadecenoyl)-sn-glycero-3-phosphocholine + 1 H2O => 1 2-(9Z-octadecenoyl)-sn-glycero-3-phosphocholine + 1 H+ + 1 (9Z)-octadecenoate (RHEA:56449)
6. 1,2-dihexadecanoyl-sn-glycero-3-phosphocholine + H2O => 1-hexadecanoyl-sn-glycero-3-phosphocholine + hexadecanoate + H+ (RHEA:41224)

Name of this entry: ipla-1 (Intracellular phospholipase A1, G5EEM9), Caenorhabditis elegans.